L-arginine biosynthesis in Bartonella quintana (strain Toulouse) (Rochalimaea quintana)

Class: Amino-acid biosynthesis

Sub-pathway: L-ornithine and N-acetyl-L-glutamate from L-glutamate and N(2)-acetyl-L-ornithine (cyclic)
Step 1 of 1: Arginine biosynthesis bifunctional protein ArgJ, gene argJ (BQ01890), UniProt Q6G0Q6, EC 2.3.1.35, 2.3.1.1
  N(2)-acetyl-L-ornithine + L-glutamate = N-acetyl-L-glutamate + L-ornithine [RHEA:15349]
  L-glutamate + acetyl-CoA = N-acetyl-L-glutamate + CoA + H(+) [RHEA:24292]
  Location: Cytoplasm
  Function: Catalyzes two activities which are involved in the cyclic version of arginine biosynthesis: the synthesis of N-acetylglutamate from glutamate and acetyl-CoA as the acetyl donor, and of ornithine by transacetylation between N(2)-acetylornithine and glutamate.
  Evidence for the pathway: by sequence model

Sub-pathway: N(2)-acetyl-L-ornithine from L-glutamate
Step 1 of 4: Arginine biosynthesis bifunctional protein ArgJ, gene argJ (BQ01890), UniProt Q6G0Q6, EC 2.3.1.35, 2.3.1.1
  N(2)-acetyl-L-ornithine + L-glutamate = N-acetyl-L-glutamate + L-ornithine [RHEA:15349]
  L-glutamate + acetyl-CoA = N-acetyl-L-glutamate + CoA + H(+) [RHEA:24292]
  Location: Cytoplasm
  Evidence for the pathway: by sequence model
Step 2 of 4: Acetylglutamate kinase, gene argB (BQ00620), UniProt Q6G1F7, EC 2.7.2.8
  N-acetyl-L-glutamate + ATP = N-acetyl-L-glutamyl 5-phosphate + ADP [RHEA:14629]
  Location: Cytoplasm
  Function: Catalyzes the ATP-dependent phosphorylation of N-acetyl-L-glutamate.
  Evidence for the pathway: by sequence model

Sub-pathway: carbamoyl phosphate from bicarbonate
Step 1 of 1: Carbamoyl phosphate synthase small chain, gene carA (BQ09220), UniProt Q6FZ66, EC 6.3.5.5
  hydrogencarbonate + L-glutamine + 2 ATP + H2O = carbamoyl phosphate + L-glutamate + 2 ADP + phosphate + 2 H(+) [RHEA:18633]
  L-glutamine + H2O = L-glutamate + NH4(+) [RHEA:15889]
  Evidence for the pathway: by sequence model
